Relations of Homo sapiens KNDC1 in Comparative Toxicogenomics Database, through Pathway Commons
Pathway Commons computed the links between genes from records about chemicals. Many just mean that two genes share a chemical or a treatment in the cited papers.

KNDC1 has its expression controlled by NOG [PMID 27188386].
KNDC1 is affected by 4,4'-sulfonyldiphenol [PMID 31601247]; Aflatoxin B2 alpha [PMID 30157460]; CGP 52608 [PMID 28238834]; Licochalcone B [PMID 33647349]; N(alpha)-methyl-L-tryptophan [PMID 31054353]; acrylamide [PMID 32763439]; benzo[a]pyrene [PMID 27901495, 30157460]; benzo[e]pyrene [PMID 30157460]; bis(2-ethylhexyl) phthalate [PMID 31163220]; bisphenol A [PMID 31601247]; butanal [PMID 26079696]; cadmium atom [PMID 35301059]; diazinon [PMID 22964155]; dorsomorphin [PMID 27188386]; entinostat [PMID 27188386]; ethylparaben [PMID 37690743]; mercury dibromide [PMID 26272509, 27188386]; methapyrilene [PMID 30157460]; paracetamol [PMID 26690555]; phenylmercury acetate [PMID 26272509, 27188386]; silicon dioxide [PMID 25895662]; sodium arsenite [PMID 33939924]; sunitinib [PMID 31533062]; valproic acid [PMID 25979313, 29154799].
KNDC1 is in a complex with CAPRIN1; RORA.